A human gene variant entry

## Variations
* mutations; OmimVar: 128260

## Networks
* Spliceosome (nt06547)

## Diseases
* Hypotrichosis (H00786)

The variant described above: SNRPE mutation
KEGG variant 6635v1, Homo sapiens
Type: Loss of function
Gene: SNRPE  small nuclear ribonucleoprotein polypeptide E

## References
* Pasternack SM et al. Mutations in SNRPE, which encodes a core protein of the spliceosome, cause autosomal-dominant hypotrichosis simplex. Am J Hum Genet 92:81-7 (2013) doi:10.1016/j.ajhg.2012.10.022
